Reaction: tryprostatin B (MNXM1100309) + H(+) (MNXM1) + O2 (MNXM735438) + NADPH (MNXM738702) = 6-hydroxytryprostatin B (MNXM1100310) + NADP(+) (MNXM5) + H2O (WATER)
Mass and charge balanced.
Compounds:
- tryprostatin B (MNXM1100309; chebi:72760), C21H25N3O2, charge 0, SMILES CC(C)=CCC1=C(C[C@@H]2NC(=O)[C@@H]3CCCN3C2=O)C2=C(C=CC=C2)N1
- H(+) (MNXM1; mnx:PROTON), H, charge 1, SMILES [H+]
- O2 (MNXM735438; chebi:15379), O2, charge 0, SMILES O=O
- NADPH (MNXM738702; chebi:57783), C21H26N7O17P3, charge -4, SMILES NC(=O)C1=CN([C@@H]2O[C@H](COP(=O)([O-])OP(=O)([O-])OC[C@H]3O[C@@H](N4C=NC5=C4N=CN=C5N)[C@H](OP(=O)([O-])[O-])[C@@H]3O)[C@@H](O)[C@H]2O)C=CC1
- 6-hydroxytryprostatin B (MNXM1100310; chebi:72762), C21H25N3O3, charge 0, SMILES CC(C)=CCC1=C(C[C@@H]2NC(=O)[C@@H]3CCCN3C2=O)C2=C(C=C(O)C=C2)N1
- NADP(+) (MNXM5; chebi:58349), C21H25N7O17P3, charge -3, SMILES NC(=O)C1=CC=C[N+]([C@@H]2O[C@H](COP(=O)([O-])OP(=O)([O-])OC[C@H]3O[C@@H](N4C=NC5=C4N=CN=C5N)[C@H](OP(=O)([O-])[O-])[C@@H]3O)[C@@H](O)[C@H]2O)=C1
- H2O (WATER; mnx:WATER), H2O, charge 0, SMILES [H]O[H]

The same reaction in each source database:
- ModelSEED: NADPH + O2 + H+ + Tryprostatin B = H2O + NADP + 6-Hydroxytryprostatin B

Names: tryprostatin B,NADPH:oxygen oxidoreductase (6-hydroxytryprostatin B-forming)
EC numbers: 1.14.13.176 (Transferred entry: 1.14.14.118)
Source identifiers: ModelSEED rxn40153
MetaNetX MNXR183351
